1-Methyl-4-phenylpyridinium
Caenorhabditis elegans, Comparative Toxicogenomics Database, MeSH D015655

Interactions in context:
- CAT-1 gene mutant form results in increased susceptibility to 1-Methyl-4-phenylpyridinium (PMID 33538833)

Effects on cell and tissue processes:
- 1-Methyl-4-phenylpyridinium affects glycerophospholipid metabolic process (PMID 33538833)
- 1-Methyl-4-phenylpyridinium results in increased positive regulation of neuron death, in Dopaminergic Neurons (PMID 33538833)
- CAT-1 gene mutant form promotes the reaction [1-Methyl-4-phenylpyridinium results in increased positive regulation of neuron death], in Dopaminergic Neurons (PMID 33538833)
- 1-Methyl-4-phenylpyridinium affects regulation of tryptophan metabolic process (PMID 33538833)
- 1-Methyl-4-phenylpyridinium affects tyrosine metabolic process (PMID 33538833)
